Text mining of the figure suggests these Homo sapiens genes: EGF, EGFR, KRAS, SRC, RHEB, MTOR
Text mining of the figure suggests these Mus musculus genes: Egf, Egfr, Kras, Src, Tsc1, Tsc2, Rheb, Mtor

Caption: EGFR associated signaling pathways in lung cancer. Phosphorylation, i.e. activation of the Epidermal Growth Factor Receptor (EGFR) results in various downstream signaling pathways including the JAK-STAT-signaling, KRAS, MAPK and the phosphatidylinositol 3-kinase (PI3K) related pathway. Extrinsic binding of the Endothelian Growth Factor (EGF) to the corresponding Endothelian Growth Factor Receptor (EGFR) leads to phosphorylation of EGFR and subsequent activation of phosphatidylinositol 3-kinase (PI3K). PI3K signaling results in an activation of Akt and TSC1/TSC2, diminishing its inhibitory effect on Rheb (Ras homolog enriched in brain), a major activator of mTOR signaling. Disruption of the TSC-complex leads to activation (disinhibition) of mTOR and may play a putative pathogenic role in lung cancer pathogenesis. Arrows represent activation; bars represent inhibitory effects.
Paper: Tuberous-sclerosis complex-related cell signaling in the pathogenesis of lung cancer. Angela Fuchs, et al. Diagn Pathol. 2014;9:48-48. PMC3975884, F1
Pathway figure: EGFR associated signaling pathways in lung cancer
